Organism: Homo sapiens
Source: CollecTRI2
Regulator class: candidate transcription cofactor
Content: signed links from curated resources and from text mining of abstracts (ExTRI2); counts in brackets are statements of an increase or a decrease

Activated targets (3):
- ATM (ATM serine/threonine kinase): ExTRI2; PMID 21705858
- RBP1 (retinol binding protein 1): ExTRI2; PMID 19216755
- TP53 (tumor protein p53): ExTRI2 (4 up, 1 down); PMID 35583792, 19216755, 21705858

Targets with no sign in the literature, given a positive sign by the database's default rules (3):
- BAX (BCL2 associated X, apoptosis regulator): ExTRI2; PMID 35583792
- BCL2 (BCL2 apoptosis regulator): ExTRI2; PMID 35583792
- MTOR (mechanistic target of rapamycin kinase): ExTRI2; PMID 35583792

Regulator: CHMP1A (charged multivesicular body protein 1A)
